2,4-decadienal
Homo sapiens, Comparative Toxicogenomics Database, MeSH C057349

2,4-decadienal results in decreased expression of mRNA:
- MYC, TP53 (PMID 12921975)

Interactions in context:
- AKR1B1 protein results in increased reduction of 2,4-decadienal (PMID 9890881)
- GNA15 protein results in increased susceptibility to 2,4-decadienal (PMID 15598656)
- [GNA15 protein results in increased susceptibility to 2,4-decadienal] which results in increased activity of OR1A1B protein (PMID 15598656)
- 2,4-decadienal results in increased expression of and results in increased secretion of IL1B protein (PMID 16014734)
- Acetylcysteine inhibits the reaction [2,4-decadienal results in increased expression of and results in increased secretion of IL1B protein] (PMID 16014734)
- PPP2R2C gene SNP affects the susceptibility to 2,4-decadienal (PMID 25622337)
- 2,4-decadienal results in increased expression of and results in increased secretion of TNF protein (PMID 16014734)
- Acetylcysteine inhibits the reaction [2,4-decadienal results in increased expression of and results in increased secretion of TNF protein] (PMID 16014734)
- UBAP2L gene SNP affects the susceptibility to 2,4-decadienal (PMID 25622337)

Effects on cell and tissue processes:
- 2,4-decadienal results in increased cell population proliferation, in Lung, Epithelial Cells, Cell Line (PMID 16014734)
- Acetylcysteine inhibits the reaction [2,4-decadienal results in increased cell population proliferation], in Lung, Epithelial Cells, Cell Line (PMID 16014734)
- 2,4-decadienal results in increased response to oxidative stress, in Lung, Epithelial Cells, Cell Line (PMID 16014734)
